4-hydroxyphenylacetaldehyde dehydrogenase
Rhea reaction RHEA:17273

Enzyme classification: EC 1.2.1.53, 4-hydroxyphenylacetaldehyde dehydrogenase
Equation: (4-hydroxyphenyl)acetaldehyde + NAD(+) + H2O = 4-hydroxyphenylacetate + NADH + 2 H(+)
Left side:
- (4-hydroxyphenyl)acetaldehyde: CHEBI:15621; formula C8H8O2, charge 0; SMILES O=CCc1ccc(O)cc1
- NAD(+) [NAD(1−)]: CHEBI:57540; formula C21H26N7O14P2, charge -1; SMILES NC(=O)c1ccc[n+]([C@@H]2O[C@H](COP(=O)([O-])OP(=O)([O-])OC[C@H]3O[C@@H](n4cnc5c(N)ncnc54)[C@H](O)[C@@H]3O)[C@@H](O)[C@H]2O)c1
- H2O [water]: CHEBI:15377; formula H2O, charge 0; SMILES O
Right side:
- 4-hydroxyphenylacetate: CHEBI:48999; formula C8H7O3, charge -1; SMILES O=C([O-])Cc1ccc(O)cc1
- NADH [NADH(2−)]: CHEBI:57945; formula C21H27N7O14P2, charge -2; SMILES NC(=O)C1=CN([C@@H]2O[C@H](COP(=O)([O-])OP(=O)([O-])OC[C@H]3O[C@@H](n4cnc5c(N)ncnc54)[C@H](O)[C@@H]3O)[C@@H](O)[C@H]2O)C=CC1
- 2 x H(+) [hydron]: CHEBI:15378; formula H, charge 1; SMILES [H+]
Reaction SMILES (left to right): [H]C(=O)CC1=CC=C(O)C=C1.NC(=O)C1=CC=C[N+]([C@@H]2O[C@H](COP(=O)([O-])OP(=O)([O-])OC[C@H]3O[C@@H](N4C=NC5=C4N=CN=C5N)[C@H](O)[C@@H]3O)[C@@H](O)[C@H]2O)=C1.[H]O[H]>>O=C([O-])CC1=CC=C(O)C=C1.NC(=O)C1=CN([C@@H]2O[C@H](COP(=O)([O-])OP(=O)([O-])OC[C@H]3O[C@@H](N4C=NC5=C4N=CN=C5N)[C@H](O)[C@@H]3O)[C@@H](O)[C@H]2O)C=CC1.[H+].[H+]
Status: approved, chemically balanced.
Gene Ontology function: GO:0047106 4-hydroxyphenylacetaldehyde dehydrogenase (NAD+) activity
Cross-references: MetaCyc 1.2.1.53-RXN; KEGG R02695
Specific form of: an aldehyde + NAD(+) + H2O = a carboxylate + NADH + 2 H(+) (RHEA:16185)

Literature: PMID:3034855
